A drug

Properties:
Component: Elbasvir, (Grazoprevir hydrate | Grazoprevir)

Efficacy:
Antiviral

Diseases:
Chronic hepatitis C

Targets:
HCV NS3/4A protease
HCV NS5A

Pathways of the targets:
Viral genome structure (ko03230)
Viral replication (ko03240)
Hepatitis C (ko05160)

Class:
Antiviral
DG03198  Anti-HCV agent

Name of this drug: Elbasvir and grazoprevir
KEGG drug D10778
Also called: Zepatier (TN)

Classification:
Anatomical Therapeutic Chemical (ATC) classification > J ANTIINFECTIVES FOR SYSTEMIC USE > J05 ANTIVIRALS FOR SYSTEMIC USE > J05A DIRECT ACTING ANTIVIRALS > J05AP Antivirals for treatment of HCV infections > J05AP54 Elbasvir and grazoprevir
USP drug classification > Antivirals > Anti-hepatitis C (HCV) Agents > Elbasvir/ Grazoprevir
Drug groups > Antiviral > DG03198  Anti-HCV agent
Antimicrobials > Antivirals > Polyprotein cleavage inhibitor > HCV NS3/4A inhibitor
New drug approvals in the USA [br08319.html] > New molecular entities and new therapeutic biological products
New drug approvals in Europe [br08329.html] > European public assessment reports (EPAR) authorised medicine
New drug approvals in the USA, Europe and Japan [br08328.html] > Approval dates by FDA, EMA and PMDA
Pharmacogenomic biomarkers [br08341.html] > Polymorphisms and mutations affecting drug response

Comment:
treatment of chronic hepatitis C virus (HCV) genotypes 1 or 4 infection
ATC code: J05AP54
Product: D10778<US>

Cross-references:
PubChem: 313046636
ChEBI: 132973
